Curated chemical-gene interactions, Comparative Toxicogenomics Database
Organism: Rattus norvegicus

Interactions in context:
- the compound inhibits the reaction [AGT protein results in increased abundance of Epoprostenol] (PMID 14613874)
- the compound inhibits the reaction [BL 11282 promotes the reaction [Glucose results in increased secretion of INS1 protein]] (PMID 17922229)

Effects on cell and tissue processes:
- the compound inhibits the reaction [Rosiglitazone results in increased apoptotic process], in Aorta, Muscle, Smooth, Vascular, Cells, Cultured (PMID 12897060)
- the compound promotes the reaction [TNF protein results in increased potassium channel activity], in Kidney Tubules, Loop of Henle (PMID 30221721)
- the compound results in increased potassium channel activity, in Kidney Tubules, Loop of Henle (PMID 30221721)

Compound: arachidonyltrifluoromethane (MeSH C081565)
